Organism: Bacillus thuringiensis subsp. konkukian (strain 97-27)

Member: 5-deoxyribose 1-phosphate isomerase, gene drdI (BT9727_0316), UniProt Q6HP54, EC 5.3.1.-
  5-deoxy-alpha-D-ribose 1-phosphate => 5-deoxy-D-ribulose 1-phosphate [RHEA:61296]
  Function: Catalyzes the isomerization of 5-deoxy-alpha-D-ribose 1-phosphate to 5-deoxy-D-ribulose 1-phosphate, as part of a 5-deoxyribose salvage pathway that recycles this toxic radical SAM enzyme by-product to mainstream metabolites.
  Evidence for the pathway: by sequence model

Pathway: Carbohydrate degradation in Bacillus thuringiensis subsp. konkukian (strain 97-27).
